Cpin_2755 - Sphingobacteria
Sphingobacteria, RegPrecise 3

Regulator family: GntR/MocR
Regulator type: Transcription factor
Genomes: Pedobacter sp. BAL39 (1 genes); Chitinophaga pinensis DSM 2588 (3 genes)
Most common sites: GTCTGGACTG-(13)-AGTTGGATGG-(6)-CAATCCAAAC, ATCTGTACTA-(13)-ATCTGTATGA-(6)-TAGTACAATC

Regulated gene orthologs, most conserved first:
- COG702 (predicted nucleoside-diphosphate-sugar epimerase/NmrA family protein): 1 of 2 genomes (PBAL39_16229)
- COG2128 (alkylhydroperoxidase like protein, AhpD family): 1 of 2 genomes (Cpin_3546)
- COG1182 (AcpD) (NAD(P)H dehydrogenase (quinone)/Acyl carrier protein phosphodiesterase): 1 of 2 genomes (Cpin_3545)
